Clarifying Busulfan Metabolism and Drug Interactions to Support New Therapeutic Drug Monitoring Strategies: A Comprehensive Review
Clarifying Busulfan Metabolism and Drug Interactions to Support New Therapeutic Drug Monitoring Strategies: A Comprehensive Review. Alan L Myers, et al. Expert Opin Drug Metab Toxicol. ;13(9):901-923. PMC5584057, F1

The formation of the Bu metabolites is depicted above. Bu is extensively metabolized in the liver with about 2% of unchanged drug excreted in the urine. Initial metabolism occurs primarily via conjugation with endogenous GSH (both spontaneously and by GST catalysis), and to a minor extent hydrolysis. Further metabolism of the Bu-GSH conjugate occurs via the mercapturic acid pathway or dissociation to THT and EdAG. THT is further metabolized by a sequence of oxidation steps, whereas EdAG binds with GSH to form GSG. The enzymes responsible for oxidative transformations are lesser understood.Bu: Busulfan; CTH: Cystathionine gamma-lyase; DPEP: Dipeptidase; EdAG: γ-glutamyldehydroalanylglycine; GGT: Gamma-glutamyl transferase; GSG: EdAG glutathione conjugate; FMO: Flavin-containing monooxygenase; GSH: Glutathione; GST: Glutathione S-transferase; MSA: Methane sulfonic acid; THF: Tetrahydrofuran; THT: Tetrahydrothiophene; THT-A: Cysteine S-conjugate of Busulfan.
